NDUFA7: pathway-derived functional interactions
Reactome functional interaction network. Organism: Homo sapiens.

NDUFA7 is acted on by [activation] COQ10A, COQ10B, DMAC1, DMAC2, LYRM2, NDUFAF8, PYURF.
NDUFA7 is functionally linked, without direction, to [same complex, shared input] ACAD9, COA1, ECSIT, MT-ND1, MT-ND2, MT-ND3, MT-ND4, MT-ND5, MT-ND6, NDUFA12, NDUFA9, NDUFAF1, NDUFAF2, NDUFAF3, NDUFAF4, NDUFAF5, NDUFAF6, NDUFAF7, NDUFB6, NDUFS1, NDUFS2, NDUFS3, NDUFS4, NDUFS5, NDUFS6, NDUFS7, NDUFS8, NDUFV1, NDUFV2, NDUFV3, TIMMDC1, TMEM126B, TMEM186.
NDUFA7 is functionally linked, without direction, to [same complex] NDUFA1, NDUFA10, NDUFA11, NDUFA13, NDUFA2, NDUFA3, NDUFA5, NDUFA6, NDUFA8, NDUFAB1, NDUFB1, NDUFB10, NDUFB11, NDUFB2, NDUFB3, NDUFB4, NDUFB5, NDUFB7, NDUFB8, NDUFB9, NDUFC1, NDUFC2.